Reaction: sucrose + 3-methylbutanoyl-CoA = 4-(3-methylbutanoyl)sucrose + CoA
Mass and charge balanced.
Compounds:
- sucrose (MNXM1104180; chebi:17992), C12H22O11, charge 0, SMILES OC[C@H]1O[C@@](CO)(O[C@H]2O[C@H](CO)[C@@H](O)[C@H](O)[C@H]2O)[C@@H](O)[C@@H]1O
- 3-methylbutanoyl-CoA (MNXM1363975; chebi:57345), C26H40N7O17P3S, charge -4, SMILES CC(C)CC(=O)SCCNC(=O)CCNC(=O)[C@H](O)C(C)(C)COP(=O)([O-])OP(=O)([O-])OC[C@H]1O[C@@H](N2C=NC3=C2N=CN=C3N)[C@H](O)[C@@H]1OP(=O)([O-])[O-]
- 4-(3-methylbutanoyl)sucrose (MNXM683063; metacycM:CPD-19018), C17H30O12, charge 0, SMILES CC(C)CC(=O)O[C@H]1[C@H](O)[C@@H](O)[C@@H](O[C@]2(CO)O[C@H](CO)[C@@H](O)[C@@H]2O)O[C@@H]1CO
- CoA (MNXM727276; chebi:57287), C21H32N7O16P3S, charge -4, SMILES CC(C)(COP(=O)([O-])OP(=O)([O-])OC[C@H]1O[C@@H](N2C=NC3=C2N=CN=C3N)[C@H](O)[C@@H]1OP(=O)([O-])[O-])[C@@H](O)C(=O)NCCC(=O)NCCS

The same reaction in each source database:
- MetaCyc: sucrose + 3-methylbutanoyl-CoA => 4-(3-methylbutanoyl)sucrose + coenzyme A

Names: sucrose 4-isovaleroyltransferase
EC numbers: 2.3.1
Source identifiers: MetaCyc RXN18C3-25
MetaNetX MNXR165291
